DNA damage response and GATA4 signaling in cellular senescence and aging-related pathology
DNA damage response and GATA4 signaling in cellular senescence and aging-related pathology. Hao Xiong, et al. Front Aging Neurosci. 2022;14:933015. PMC9513149, F1

The role of GATA4 in atherosclerosis and myocardial hypertrophy. The GATA4-TWIST1-Snail signaling pathway promotes EC dysfunction and atherosclerosis. GATA4 may regulate cell hypertrophy by increasing the expression level of GATA4, DNA binding activity, and transcriptional activity under the stimulation of the hypertrophy signal.

Automatic matches of the figure's words to Homo sapiens gene names (unchecked): ATM, ATR, GATA4, CCND1, CDK6, CDK4, CDK2
Automatic matches of the figure's words to Mus musculus gene names (unchecked): Atm, Atr, Gata4, Ccnd1, Cdk6, Cdk4, Cdk2
